Organism: Yersinia pseudotuberculosis serotype O:3 (strain YPIII)

Sub-pathway: UDP-4-deoxy-4-formamido-beta-L-arabinose from UDP-alpha-D-glucuronate
Step 1 of 3: Bifunctional polymyxin resistance protein ArnA, gene arnA (YPK_1833), UniProt B1JJ30, EC 2.1.2.13, 1.1.1.305
  UDP-alpha-D-glucuronate + NAD(+) = UDP-beta-L-threo-pentopyranos-4-ulose + CO2 + NADH [RHEA:24702]
  UDP-4-amino-4-deoxy-beta-L-arabinose + (6R)-10-formyltetrahydrofolate = UDP-4-deoxy-4-formamido-beta-L-arabinose + (6S)-5,6,7,8-tetrahydrofolate + H(+) [RHEA:24706]
  Function: Bifunctional enzyme that catalyzes the oxidative decarboxylation of UDP-glucuronic acid (UDP-GlcUA) to UDP-4-keto-arabinose (UDP-Ara4O) and the addition of a formyl group to UDP-4-amino-4-deoxy-L-arabinose (UDP-L-Ara4N) to form UDP-L-4-formamido-arabinose (UDP-L-Ara4FN). The modified arabinose is attached to lipid A and is required for resistance to polymyxin and cationic antimicrobial peptides.
  Evidence for the pathway: by sequence model
Step 2 of 3: UDP-4-amino-4-deoxy-L-arabinose--oxoglutarate aminotransferase, gene arnB (YPK_1831), UniProt B1JJ28, EC 2.6.1.87
  UDP-4-amino-4-deoxy-beta-L-arabinose + 2-oxoglutarate = UDP-beta-L-threo-pentopyranos-4-ulose + L-glutamate [RHEA:24710]
  Cofactors: pyridoxal 5'-phosphate
  Function: Catalyzes the conversion of UDP-4-keto-arabinose (UDP-Ara4O) to UDP-4-amino-4-deoxy-L-arabinose (UDP-L-Ara4N). The modified arabinose is attached to lipid A and is required for resistance to polymyxin and cationic antimicrobial peptides.
  Evidence for the pathway: by sequence model
Step 3 of 3: Bifunctional polymyxin resistance protein ArnA, gene arnA (YPK_1833), UniProt B1JJ30, EC 2.1.2.13, 1.1.1.305
  UDP-alpha-D-glucuronate + NAD(+) = UDP-beta-L-threo-pentopyranos-4-ulose + CO2 + NADH [RHEA:24702]
  UDP-4-amino-4-deoxy-beta-L-arabinose + (6R)-10-formyltetrahydrofolate = UDP-4-deoxy-4-formamido-beta-L-arabinose + (6S)-5,6,7,8-tetrahydrofolate + H(+) [RHEA:24706]
  Function: Bifunctional enzyme that catalyzes the oxidative decarboxylation of UDP-glucuronic acid (UDP-GlcUA) to UDP-4-keto-arabinose (UDP-Ara4O) and the addition of a formyl group to UDP-4-amino-4-deoxy-L-arabinose (UDP-L-Ara4N) to form UDP-L-4-formamido-arabinose (UDP-L-Ara4FN). The modified arabinose is attached to lipid A and is required for resistance to polymyxin and cationic antimicrobial peptides.
  Evidence for the pathway: by sequence model

Pathway: UDP-4-deoxy-4-formamido-beta-L-arabinose biosynthesis (nucleotide-sugar biosynthesis) in Yersinia pseudotuberculosis serotype O:3 (strain YPIII).
